Kinetic measurements of one enzymatic reaction
Treponema denticola: pyridoxamine-phosphate transaminase (EC 2.6.1.54).
  forward direction; rate law Michaelis-Menten; recombinant; pH 7.4, 25 °C; kcat 0.00045 ± 5e-06 s^-1, concentration(unknown compound) 4e-06 M, Km(L-Alanine) 0.0085 ± 0.0005 M, concentration(L-Alanine) 0.005 to 0.2 M, kcat/Km(L-Alanine) 0.053 ± 0.003 M^-1 s^-1

Reaction: L-Alanine + Pyridoxal phosphate <-> Pyruvate + Pyridoxamine phosphate (SABIO-RK)